# HRG-THBS1 complex

Organism: Homo sapiens
Source: CORUM
Cell line: platelet
Purification: cosedimentation through density gradient; enzyme linked immunosorbent assay
Reference: PMID 6690483

The HRG-THBS1 complex binds to heparin to neutralize the anticoagulant activity of heparin in plasma. Thus, this complex may play a significant role in influencing platelet blood vessel wall interactions. (PMID:6690483)

Subunits (2):
- HRG (histidine rich glycoprotein): Histidine-rich glycoprotein
- THBS1 (thrombospondin 1): Thrombospondin-1

Synonyms: HRGP-TSP complex
Functions: heparin binding; regulation of blood coagulation
